Reaction: 2-3-dihydroxybenzoylserine dimer (MNXM147716) + H2O (WATER) = 2 N-(2,3-dihydroxybenzoyl)-L-serine (MNXM729151)
Not balanced or not checked.
Compounds:
- 2-3-dihydroxybenzoylserine dimer (MNXM147716; biggM:23dhbzs2)
- H2O (WATER; mnx:WATER), H2O, charge 0, SMILES [H]O[H]
- N-(2,3-dihydroxybenzoyl)-L-serine (MNXM729151; chebi:58154), C10H10NO6, charge -1, SMILES O=C(N[C@@H](CO)C(=O)[O-])C1=CC=CC(O)=C1O

The same reaction in each source database:
- BiGG: 2 2,3-dihydroxybenzoylserine = H2O H2O + 2-3-dihydroxybenzoylserine dimer

Names: 23DHBS polymer hydrolase

Source identifiers: BiGG DHBZS2H
MetaNetX MNXR97375
